Propanoate metabolism in Saccharomyces cerevisiae S288C
Subsystem of Dikicioglu2018 - Genome-scale metabolic model of Saccharomyces cerevisiae including comprehensive iron metabolism network (BioModels MODEL1709260000), a genome-scale metabolic model of Saccharomyces cerevisiae S288C. It holds 6 reactions and 9 genes.
The model assigns no subsystems; reactions are grouped by the KEGG pathway of their KEGG reaction, so a group may be only a fragment of its pathway.

reaction | equation | compartment | EC | gene rule | PMID
2-methylcitrate synthase | H2O + oxaloacetate + propionyl-CoA -> 2-methylcitrate + CoA + H+ | mitochondrion | - | CIT3 [YPR001W] | 16332871
acetyl-Coa carboxylase | acetyl-CoA + ATP + bicarbonate -> ADP + H+ + malonyl-CoA + phosphate | mitochondrion | - | HFA1 [YMR207C] | 14761959
acetyl-CoA carboxylase, reaction | acetyl-CoA + ATP + bicarbonate -> ADP + H+ + malonyl-CoA + phosphate | cytoplasm | - | BPL1 [YDL141W] and ACC1 [YNR016C] | -
L-lactaldehyde:NADP+ 1-oxidoreductase | H+ + methylglyoxal + NADPH -> (S)-lactaldehyde + NADP(+) | cytoplasm | - | GRE3 [YHR104W] or GRE2 [YOL151W] | 12722185
methylisocitrate lyase | (2S,3R)-3-hydroxybutane-1,2,3-tricarboxylic acid -> pyruvate + succinate | mitochondrion | - | ICL2 [YPR006C] | 16332871
succinate-CoA ligase (ADP-forming) | ADP + phosphate + succinyl-CoA -> ATP + CoA + succinate | mitochondrion | - | LSC2 [YGR244C] and LSC1 [YOR142W] | 9874242